Pathway: protein ubiquitination
Organism: Candida glabrata (strain ATCC 2001 / BCRC 20586 / JCM 3761 / NBRC 0622 / NRRL Y-65 / CBS 138) (Yeast) (Nakaseomyces glabratus)

Class: Protein modification

Member: E3 ubiquitin-protein ligase BRE1, gene BRE1 (CAGL0D00638g), UniProt Q6FWF3, EC 2.3.2.27
  S-ubiquitinyl-[E2 ubiquitin-conjugating enzyme]-L-cysteine + [acceptor protein]-L-lysine = [E2 ubiquitin-conjugating enzyme]-L-cysteine + N(6)-ubiquitinyl-[acceptor protein]-L-lysine.
  Location: Nucleus
  Function: E3 ubiquitin-protein ligase that mediates monoubiquitination of histone H2B to form H2BK123ub1. H2BK123ub1 gives a specific tag for epigenetic transcriptional activation and is also a prerequisite for H3K4me and H3K79me formation.
Member: Ubiquitin-conjugating enzyme E2 enzyme activator PEX22, gene PEX22 (CAGL0J07194g), UniProt Q6FP25
  Location: Peroxisome membrane; Single-pass membrane protein; Cytoplasmic side
  Function: Assists in the ubiquitination of peroxisomal proteins by anchoring ubiquitin-conjugating enzyme E2 PEX4 to the peroxisomal membrane. Also stimulates PEX4 enzymatic activity.
  Evidence for the pathway: by similarity
Member: Postreplication repair E3 ubiquitin-protein ligase RAD18, gene RAD18 (CAGL0J03586g), UniProt Q6FPI4, EC 2.3.2.27
  S-ubiquitinyl-[E2 ubiquitin-conjugating enzyme]-L-cysteine + [acceptor protein]-L-lysine = [E2 ubiquitin-conjugating enzyme]-L-cysteine + N(6)-ubiquitinyl-[acceptor protein]-L-lysine.
  Location: Nucleus
  Evidence for the pathway: by similarity
Member: DNA-dependent ATPase/E3 ubiquitin-protein ligase RAD5, gene RAD5 (CAGL0A03432g), UniProt Q6FY76, EC 2.3.2.27, 3.6.4.-
  S-ubiquitinyl-[E2 ubiquitin-conjugating enzyme]-L-cysteine + [acceptor protein]-L-lysine = [E2 ubiquitin-conjugating enzyme]-L-cysteine + N(6)-ubiquitinyl-[acceptor protein]-L-lysine.
  ATP + H2O => ADP + phosphate + H(+) [RHEA:13065]
  Cofactors: Mg(2+), Mn(2+), Ca(2+)
  Location: Nucleus. Chromosome
  Function: Promotes two parallel branches of the DNA damage tolerance (DDT) pathway (also known as the post-replication repair (PRR) pathway) that bypass replication-blocking lesions without removing them; the translesion DNA synthesis (TLS) branch and the template-switching (TS) branch.
  Evidence for the pathway: by similarity
Member: Ubiquitin-conjugating enzyme E2 2, gene UBC2 (CAGL0I00352g), UniProt Q6FR76, EC 2.3.2.23
  S-ubiquitinyl-[E1 ubiquitin-activating enzyme]-L-cysteine + [E2 ubiquitin-conjugating enzyme]-L-cysteine = [E1 ubiquitin-activating enzyme]-L-cysteine + S-ubiquitinyl-[E2 ubiquitin-conjugating enzyme]-L-cysteine.
  Location: Cytoplasm. Nucleus
  Evidence for the pathway: by sequence model
Member: Ubiquitin-conjugating enzyme E2 6, gene UBC6 (CAGL0I05478g), UniProt Q6FQK7, EC 2.3.2.23
  S-ubiquitinyl-[E1 ubiquitin-activating enzyme]-L-cysteine + [E2 ubiquitin-conjugating enzyme]-L-cysteine = [E1 ubiquitin-activating enzyme]-L-cysteine + S-ubiquitinyl-[E2 ubiquitin-conjugating enzyme]-L-cysteine.
  Location: Endoplasmic reticulum membrane
  Function: Catalyzes the covalent attachment of ubiquitin to other proteins. Functions in degradation of misfolded or regulated proteins localized in the endoplasmic reticulum (ER) lumen or membrane via the ubiquitin-proteasome system. Cognate E2 conjugating enzyme for the DOA10 ubiquitin ligase complex, which is part of the ERAD-C pathway responsible for the rapid degradation of membrane proteins with misfolded cytoplasmic domains.
  Evidence for the pathway: by sequence model
